Haem biosynthetic pathway and associated porphyria disorders
Acute Intermittent Porphyria: An Overview of Therapy Developments and Future Perspectives Focusing on Stabilisation of HMBS and Proteostasis Regulators. Helene J. Bustad, et al. Int J Mol Sci. 2021 Jan;22(2):675. PMC7827610, F1

The haem biosynthetic pathway and associated porphyria disorders. In mammals, haem is synthesised in all nucleated cells through eight enzymatic steps and is essential for life. Each of the porphyrias (orange boxes) is caused by partial deficiency of the associated haem biosynthesis enzyme (green boxes), except for X-linked erythropoietic protoporphyria (XLEPP), which is caused by gain-of-function mutations of the erythroid-specific δ-aminolaevulinic acid synthase 2 (ALAS2) gene. ALAS1, the housekeeping enzyme, is expressed in all other tissues. ALAS1 is under negative feedback control by haem (dashed blue line, left) and is rate-limiting under normal circumstances, when the catalytic capacities of the other enzymes in the pathway are normal. Drugs and hormonal factors have been identified as the most common precipitating factors for an acute attack (dashed red lines and sites of impact) []. Non-enzymatic and spontaneous cyclisation of hydroxymethylbilane to uroporphyrinogen I is an alternative path in cases of deficient uroporphyrinogen III synthase activity (dashed blue line, right). Figure modified from [,].

Possible Homo sapiens genes, matched automatically to the figure's text: ALAD, HMBS, AIP
